Pathway figure: Glycolysis, gluconeogenesis, the fragmented TCA cycle, anaplerotic reactions and global regulators involved in metabolism
Paper: Metabolism the Difficile Way: The Key to the Success of the Pathogen Clostridioides difficile . Meina Neumann-Schaal, et al. Front Microbiol. 2019;10:219. PMC6384274, F2

Caption: Glycolysis, gluconeogenesis, the fragmented TCA cycle, anaplerotic reactions and global regulators involved in metabolism. Schematic overview of the glycolysis, gluconeogenesis, the fragmented TCA cycle showing the oxidative and the reductive pathway, including anaplerotic reactions as well as global regulators controlling the central metabolism. Global regulators are marked by colored dots, ATP producing and reducing equivalent consuming/producing reactions are marked by colored arrows. (BP: bisphosphate, P: phosphate, Ac: Acetyl, -OH: -hydroxy). Dashed arrows represent multiple reactions.
